Target: UBR2
Organism: Homo sapiens
Identifier: Q8IWV8
Protein name: E3 ubiquitin-protein ligase UBR2

Regulation collected from pathway and interaction resources:
1. AR (Androgen receptor) regulates transcription of UBR2 [HTRIdb; PMID 20610535]
2. CEBPB (CCAAT/enhancer-binding protein beta) induces transcription of UBR2 [ExTRI, NTNU.Curated; PMID 23568773]
3. CEBPG (CCAAT/enhancer-binding protein gamma) induces transcription of UBR2 [ExTRI, NTNU.Curated; PMID 23568773]
4. FOXP3 (Forkhead box protein P3) regulates transcription of UBR2 [HTRIdb; PMID 20554955]
5. Binding partners, no direction known: H2AC20 [BioGRID, HINT; PMID 22616001, 20080676]; UBE2B [BioGRID, HPRD; PMID 14585983]

Intercellular roles and location: intracellular, transmembrane